iECIAI39_1322: purine metabolism
Organism: Escherichia coli IAI39
1 reaction and 1 gene.

1. Deoxyadenylate kinase, EC 2.7.4.11, 2.7.4.13, 2.7.4.3
   ATP + DAMP ⇌ ADP + DADP  (cytosol)
   Genes: adk [ECIAI39_0197]